MSN4 (SGD:S000001545)
GO-CAM causal activity model. Organism: Saccharomyces cerevisiae S288C.

Annotated activities:
- MSN4 has DNA-binding transcription factor activity, RNA polymerase II-specific; input YHR022C [direct assay: PMID 23435728]
- MSN4 has DNA-binding transcription factor activity, RNA polymerase II-specific [mutant phenotype: PMID 8650168]
- MSN4 has DNA-binding transcription factor activity, RNA polymerase II-specific; input AQY1 [direct assay: PMID 23435728]
- MSN4 has DNA-binding transcription factor activity, RNA polymerase II-specific; input SIP18 [direct assay: PMID 23435728]
- MSN4 has DNA-binding transcription factor activity, RNA polymerase II-specific; input PDR15 [direct assay: PMID 23435728]
- MSN4 has DNA-binding transcription factor activity, RNA polymerase II-specific; input GRE1 [direct assay: PMID 23435728]
- MSN4 has DNA-binding transcription factor activity, RNA polymerase II-specific; input PHM8 [direct assay: PMID 23435728]
- MSN4 has DNA-binding transcription factor activity, RNA polymerase II-specific; input AYR1 [direct assay: PMID 27637775]
- MSN4 has cis-regulatory region sequence-specific DNA binding [direct assay: PMID 8321194]
- MSN4 acts in positive regulation of transcription by RNA polymerase II (part of cellular response to amino acid starvation) [genetic interaction: PMID 17914901]
- MSN4 acts in positive regulation of transcription by RNA polymerase II (part of cellular response to glucose starvation) [genetic interaction: PMID 8641288]
- MSN4 acts in positive regulation of transcription by RNA polymerase II (part of cellular response to nitrosative stress) [genetic interaction: PMID 16710843]
- MSN4 acts in positive regulation of transcription by RNA polymerase II (part of cellular response to hydrostatic pressure) [genetic interaction: PMID 17055490]
- MSN4 acts in positive regulation of transcription by RNA polymerase II (part of cellular response to hydrogen peroxide) [genetic interaction: PMID 11102521]
- MSN4 acts in positive regulation of transcription by RNA polymerase II (part of cellular response to glucose starvation; input AMS1) [genetic interaction: PMID 26947009]
- MSN4 acts in positive regulation of transcription by RNA polymerase II (part of cellular response to alkaline pH) [genetic interaction: PMID 21749328]
- MSN4 acts in positive regulation of transcription by RNA polymerase II (part of cellular response to cold) [genetic interaction: PMID 15053871]
- MSN4 acts in positive regulation of transcription by RNA polymerase II (part of cellular response to nitrogen starvation; input AMS1) [genetic interaction: PMID 26947009]
- MSN4 acts in positive regulation of transcription by RNA polymerase II (part of cellular response to zinc ion starvation) [genetic interaction: PMID 19702872]
- MSN4 acts in positive regulation of transcription by RNA polymerase II (part of cellular response to ethanol) [genetic interaction: PMID 8641288]
- MSN4 acts in positive regulation of transcription by RNA polymerase II (part of cellular response to heat; input PNS1) [genetic interaction: PMID 20398213]
- MSN4 acts in positive regulation of transcription by RNA polymerase II (input AYR1) [genetic interaction: PMID 27637775]
- MSN4 acts in chromatin remodeling [genetic interaction: PMID 18070923]
- MSN4 acts in positive regulation of transcription by RNA polymerase II (part of cellular hypotonic response) [genetic interaction: PMID 17914901]
- MSN4 acts in positive regulation of transcription by RNA polymerase II (part of cellular response to freezing) [genetic interaction: PMID 17150183]
- MSN4 acts in positive regulation of transcription by RNA polymerase II (part of cellular response to heat; input ALD3) [genetic interaction: PMID 20398213]
- MSN4 acts in positive regulation of transcription by RNA polymerase II (part of cellular response to heat; input TPS1) [genetic interaction: PMID 20398213]
- MSN4 acts in positive regulation of transcription by RNA polymerase II (part of cellular stress response to acidic pH) [genetic interaction: PMID 15922872]
- MSN4 acts in positive regulation of transcription by RNA polymerase II (part of cellular response to heat) [genetic interaction: PMID 8641288]
- MSN4 acts in positive regulation of transcription by RNA polymerase II (part of cellular response to heat; input CTT1) [genetic interaction: PMID 20398213]
- MSN4 acts in positive regulation of transcription by RNA polymerase II (part of cellular response to arsenic-containing substance) [genetic interaction: PMID 10652100]
- MSN4 acts in positive regulation of transcription by RNA polymerase II (part of cellular response to salt) [genetic interaction: PMID 17914901]
- MSN4 has protein binding; input RPA12 [physical interaction: PMID 27637775]
- MSN4 has zinc ion binding [automatically integrated combinatorial: PMID 30358795]
Other statements:
- MSN4 (located in cytosol) [direct assay: PMID 9472026]
- MSN4 (located in nucleus) [direct assay: PMID 12732613]